OST1A, ribophorin I (Arabidopsis thaliana)
==========================================

Lipid-related gene in the LIPID MAPS Proteome Database (LMP010156). Gene ID 843972. UniProt Q9SFX3.

Synonyms: F15M4.10; F15M4_10
EC Number: 2.4.99.18
KEGG pathways: N-Glycan biosynthesis; Protein processing in endoplasmic reticulum
Reactome pathways: SRP-dependent cotranslational protein targeting to membrane
GO function: dolichyl-diphosphooligosaccharide-protein glycotransferase activity (IEA)
GO process: protein glycosylation (IEA)
GO component: endoplasmic reticulum (IDA); integral component of membrane (IEA); membrane (IDA)
Domains: Ribophorin_I